Automatic matches of the figure's words to Homo sapiens gene names (unchecked): TRPM7, TRPM6, DCT, OSR1

Caption: Dysregulation of NCC and TRPM6 common regulatory pathways. Inactivation of NCC frequently gives rise to secondary effects such as secondary hyperaldosteronism and insulin resistance in Gitelman patients. Under normal conditions, aldosterone (top) modulates NCC activation via MR/SGK1/NEDD4‐2 and WNK/SPAK axes. To regulate DCT Mg2+ reabsorption, aldosterone potentially acts on TRPM6/7 directly, although the mechanisms remain undetermined. Insulin (bottom) orchestrates NCC phosphorylation pathway by the PI3K/mTORC2 pathway while it modulates TRPM6 activity through the PI3K/Akt pathway. In Na+‐wasting disorders, hormonal disturbances will possibly dysregulate these signalling pathways, inhibiting TRPM6/7 activity in the process and ultimately resulting in hypomagnesaemia. Akt, protein kinase B; IR, insulin receptor; MR, mineralocorticoid receptor; mTORC2, mechanistic target of rapamycin complex 2; P, phosphorylation; PI3K, phosphoinositide 3‐kinases; SGK1, serum/glucocorticoid‐regulated kinase 1; TRPM7, transient receptor potential melastatin 7; Ub, ubiquitination
Paper: Mechanisms coupling sodium and magnesium reabsorption in the distal convoluted tubule of the kidney. Gijs A. C. Franken, et al. Acta Physiol (Oxf). 2021 Feb;231(2):e13528. PMC7816272, FIGURE 3
Pathway figure: Dysregulation of NCC and TRPM6 common regulatory pathways
